Possible Homo sapiens genes, matched automatically to the figure's text: CD86, CD80, CD28, ICOS, FES

Caption: Stimulatory checkpoint proteins regulate metabolic signaling. (A) CD28 activation promotes PI3K/Akt/mTORC1 pathway signaling, increasing glycolysis and mitochondrial metabolism. (B) ICOS/ICOSL activation increases glucose uptake and metabolism through mTOR activation. (C) GITR activation can stimulate the TCA cycle by metabolism lipid, glucose, and other nutrient stores (D) 4-1BB activation increases GLUT-1 expression to enhance glycolysis and fatty acid metabolism through LKB1/AMPK/ACC pathway activation.
Paper: Metabolic Implications of Immune Checkpoint Proteins in Cancer. Elizabeth R. Stirling, et al. Cells. 2022 Jan;11(1):179. PMC8750774, F2
Pathway figure: Metabolic Implications of Immune Checkpoint Proteins in Cancer
